CHST8: pathway-derived functional interactions
Reactome functional interaction network. Organism: Homo sapiens.

CHST8 acts on [catalysis] CGA, LHB.